MNXR101914: Sodium proton antiporter (H:NA is 1.5)

Reaction: 3 PMF [side 1] + 2 Na(+) [side 2] = 3 PMF [side 2] + 2 Na(+) [side 1]
Mass and charge balanced. Transport between compartments.

The same reaction in each source database:
- BiGG NAt3_15 (Sodium proton antiporter (H:NA is 1.5)): 3 H+ [cytosol] + 2 Sodium [extracellular] = 2 Sodium [cytosol] + 3 H+ [extracellular]
- BiGG NAt3_1p5pp (Sodium proton antiporter (H:NA is 1.5) (periplasm)): 3 H+ [cytosol] + 2 Sodium [periplasm] = 2 Sodium [cytosol] + 3 H+ [periplasm]
- MetaCyc TRANS-RXN-130 (Na+:proton antiport): 3 H+ [outside] + 2 Na+ [inside] <=> 2 Na+ [outside] + 3 H+ [inside]
- Rhea 29247: 2 Na(+)(in) + 3 H(+)(out) = 2 Na(+)(out) + 3 H(+)(in)
- ModelSEED rxn08982 (TRANS-RXN-130.cp; Na+:proton antiport; sodium proton antiporter (H:NA is 1.5)): 3 H+ [outside] + 2 Na+ [inside] = 3 H+ [inside] + 2 Na+ [outside]
- ModelSEED rxn10179 (sodium proton antiporter (H:NA is 1.5); NAt3_1.5; Na+:proton antiport; TRANS-RXN-130.cp): 3 H+ [outside] + 2 Na+ [inside] = 3 H+ [inside] + 2 Na+ [outside]
